A biosynthetic gene cluster
Organism: Streptomyces lusitanus (NCBI taxon 68232)
Biosynthetic class: NRPS, Type I
Locus: JQ996389.1
Annotation: completeness unknown, quality questionable.

Genes, in cluster order
- AGD80606.1: UV-repair protein. predicted role: transport
- AGD80607.1: membrane protein. predicted role: biosynthetic, additional; domains Metallophos_2
- AGD80608.1: monooxygenase. predicted role: biosynthetic, additional
- AGD80609.1: thiamin diphosphate binding domain of transketolase. predicted role: biosynthetic, additional; domains DXP_synthase_N, TPP_enzyme_C
- AGD80610.1: acyl carrier protein. predicted role: biosynthetic, additional; domain order PP-binding
- AGD80611.1: transketolase. predicted role: biosynthetic, additional
- AGD80612.1: 3-oxoacyl-synthase III. predicted role: biosynthetic; domains ksIII
- AGD80613.1: hypothetical protein
- AGD80614.1: peptidase
- AGD80615.1: regulatory protein. predicted role: regulatory
- AGD80616.1: amino acid adenylation domain-containing protein. predicted role: biosynthetic, additional; domain order AMP-binding
- AGD80617.1: non-heme iron hydroxylase. predicted role: biosynthetic, additional; domain order TauD
- AGD80618.1: non-ribosomal peptide synthetase. predicted role: biosynthetic; domain order Condensation_LCL - AMP-binding - PCP - TD
- AGD80619.1: MbtH-like protein. predicted role: biosynthetic, additional
- AGD80620.1: non-ribosomal peptide synthetase. predicted role: biosynthetic, additional; domain order Condensation_LCL - PCP
- AGD80621.1: thioesterase II. predicted role: biosynthetic, additional; domain order Thioesterase
- AGD80622.1: AMP-dependent synthetase and ligase. predicted role: biosynthetic, additional; domain order CAL_domain - PP-binding
- AGD80623.1: non-ribosomal peptide synthetase. predicted role: biosynthetic; domain order Condensation_LCL - AMP-binding - PCP - Condensation_LCL - AMP-binding - PCP - Condensation_LCL - AMP-binding - PCP
- AGD80633.1: hypothetical protein
- AGD80624.1: hydroxylase
- AGD80625.1: SAM-dependent methyltransferase. predicted role: biosynthetic, additional
- AGD80626.1: SAM-dependent methyltransferase. predicted role: biosynthetic, additional
- AGD80627.1: transmembrane-transport protein. predicted role: transport
- AGD80628.1: oxidoreductase. predicted role: biosynthetic, additional
- AGD80629.1: methyltransferase. predicted role: biosynthetic, additional; domain order oMT
- AGD80630.1: short chain dehydrogenase. predicted role: biosynthetic, additional
- AGD80631.1: phosphopantetheinyl transferase. predicted role: biosynthetic, additional; domain order ACPS
- AGD80632.1: transcriptional regulator

Assembly line
Modules named Unk have no recorded position, so they may be out of order or listed twice.
Module Unk01 on AGD80616.1 (NRPS type1): adenylation selecting beta-hydroxy-3-hydroxy-O-methyl-5-methyltyrosine [Structure-based inference; Knock-out studies]
Module Unk02 on AGD80623.1 (NRPS type1): adenylation selecting alanine [Sequence-based prediction [PMID 23841701]]
Module Unk03 on AGD80623.1 (NRPS type1): adenylation selecting alanine [Sequence-based prediction [PMID 23841701]]
Module Unk04 on AGD80623.1 (NRPS type1): adenylation selecting alanine [Sequence-based prediction [PMID 23841701]]

References: PMID 23841701

This cluster makes naphthyridinomycin (MIBiG BGC0000394).

Compounds
- naphthyridinomycin: C21H27N3O6, 417.1900 Da; SMILES COC1=C(C)C(=O)C2=C(C(CO)N3C(O)C4CC5C6OCCN6C2C3C5N4C)C1=O; bioactivity: antibacterial, cytotoxic; database ids npatlas:NPA05217, pubchem:3085238